Organism: Phocaeicola vulgatus (strain ATCC 8482 / DSM 1447 / JCM 5826 / CCUG 4940 / NBRC 14291 / NCTC 11154) (Bacteroides vulgatus)

Member: Thymidylate synthase, gene thyA (BVU_1950), UniProt A6L1Q8, EC 2.1.1.45
  dUMP + (6R)-5,10-methylene-5,6,7,8-tetrahydrofolate = 7,8-dihydrofolate + dTMP [RHEA:12104]
  Location: Cytoplasm
  Evidence for the pathway: by sequence model

Pathway: dTTP biosynthesis (pyrimidine metabolism) in Phocaeicola vulgatus (strain ATCC 8482 / DSM 1447 / JCM 5826 / CCUG 4940 / NBRC 14291 / NCTC 11154) (Bacteroides vulgatus).
